Reaction class: C1c-C2c:*-*:C1a+C1c+N1b-C1a+C1c+N2b; N1b-N2b:*-*:C1a+C1c-C1a+C2c
KEGG reaction class RC00964 (atom-type changes at the reaction centre, the different atoms and the matched atoms)

Substrate-product pairs:
Ephedrine / (R)-2-Methylimino-1-phenylpropan-1-ol

Reactions:
Ephedrine + NAD+ <=> (R)-2-Methylimino-1-phenylpropan-1-ol + NADH + H+ (R03614)

Pathways:
Biosynthesis of various alkaloids (rn00996)
Metabolic pathways (rn01100)
Biosynthesis of secondary metabolites (rn01110)
